protectin D1
Azumapecten farreri, Comparative Toxicogenomics Database, MeSH C487679

Effects on cell and tissue processes:
- [sodium arsenate affects fatty acid metabolic process] which results in increased abundance of protectin D1, in Gills (PMID 36459772)
- [sodium arsenite affects fatty acid metabolic process] which results in increased abundance of protectin D1, in Gills (PMID 36459772)
